Chitosan
Homo sapiens, Comparative Toxicogenomics Database, MeSH D048271

Chitosan results in increased expression of mRNA:
- ALPL, BGLAP, RUNX2, SPP1 (PMID 25246786)
- ARB2A, DKK1, PPARGC1A (PMID 36706893)
- GCG (PMID 23611362)

Chitosan results in decreased expression of mRNA:
- COL15A1, CPE, MMP9, SPARCL1 (PMID 36706893)
- CLEC7A, TLR2, TLR4 (PMID 21329777)

Chitosan results in decreased phosphorylation of protein:
- AKT1, FOXO3, MAPK1, MAPK3, PIK3CA, PIK3R1 (PMID 36706893)

Chitosan results in increased secretion of protein:
- IL10, IL6, TNF (PMID 21329777)
- GCG (PMID 23611362)

Chitosan results in increased expression of protein:
- ALPL, RUNX2 (PMID 25246786)

Chitosan results in decreased expression of protein:
- CPE, MMP9 (PMID 36706893)

Chitosan analog results in increased activity of protein:
- CYP3A4 (PMID 20831879)

Interactions in context:
- ARB2A protein affects the reaction [Chitosan results in decreased expression of CPE protein] (PMID 36706893)
- ARB2A protein affects the reaction [Chitosan results in decreased expression of MMP9 protein] (PMID 36706893)
- ARB2A protein affects the reaction [Chitosan results in decreased phosphorylation of MAPK1 protein] (PMID 36706893)
- ARB2A protein affects the reaction [Chitosan results in decreased phosphorylation of MAPK3 protein] (PMID 36706893)
- Chitosan metabolite inhibits the reaction [Copper results in increased activity of CASP3 protein] (PMID 25542178)
- Chitosan inhibits the reaction [Lipopolysaccharides results in decreased expression of CLEC7A mRNA] (PMID 21329777)
- SB 203580 inhibits the reaction [Chitosan results in increased expression of GCG mRNA] (PMID 23611362)
- SB 203580 inhibits the reaction [Chitosan results in increased secretion of GCG protein] (PMID 23611362)
- [Chitosan metabolite results in decreased susceptibility to Copper] which results in increased expression of HMOX1 mRNA (PMID 25542178)
- [Chitosan metabolite results in decreased susceptibility to Copper] which results in increased expression of HMOX1 protein (PMID 25542178)
- Chitosan inhibits the reaction [Lipopolysaccharides results in increased secretion of IL10 protein] (PMID 21329777)
- Chitosan inhibits the reaction [Lipopolysaccharides results in increased secretion of IL6 protein] (PMID 21329777)
- [Chitosan metabolite results in decreased susceptibility to Copper] which results in increased phosphorylation of NFE2L2 protein (PMID 25542178)
- Chitosan inhibits the reaction [Lipopolysaccharides results in decreased expression of TLR2 mRNA] (PMID 21329777)
- Chitosan inhibits the reaction [Lipopolysaccharides results in decreased expression of TLR4 mRNA] (PMID 21329777)
- Chitosan inhibits the reaction [Lipopolysaccharides results in increased secretion of TNF protein] (PMID 21329777)

Effects on cell and tissue processes:
- Chitosan results in increased biomineral tissue development, in Osteoblasts, Cell Line, Tumor (PMID 25246786)
- Chitosan results in decreased cell chemotaxis, in Bone and Bones, Cell Line, Tumor (PMID 36706893)
- Chitosan results in decreased cell population proliferation, in Bone and Bones, Cell Line, Tumor (PMID 36706893)
- Chitosan results in decreased cellular metabolic process, in Bone and Bones, Cell Line, Tumor (PMID 36706893)
- Chitosan results in increased osteoblast development, in Osteoblasts, Cell Line, Tumor (PMID 25246786)
- Chitosan results in increased positive regulation of osteoblast proliferation, in Osteoblasts, Cell Line, Tumor (PMID 25246786)
- Chitosan results in decreased wound healing, spreading of cells, in Bone and Bones, Cell Line, Tumor (PMID 36706893)
